Text mining of the figure suggests these Homo sapiens genes: TLR2, INSR, IRAK4, IRAK1, TRAF6, SOD2, IRS1, IRS2
Text mining of the figure suggests these Mus musculus genes: Tlr2, Insr, Irak4, Irak1, Traf6, Sod2, Irs1, Irs2

Caption: Activation of monocytes in the circulation is characterized by increased activation of the inflammatory toll-like receptor-2 (TLR2)/NFκB signaling pathway. Activation of this pathway will elicit pro-inflammatory cytokine release (e.g. tumor necrosis factor α (TNFα)), mitochondrial and intracellular ROS production and impairment of the insulin sensitivity at the molecular level. More mitochondrial ROS production is associated with an increased expression of the mitochondrial antioxidant superoxide dismutase-2 (SOD2), suggesting that SOD2 only acts as mitochondrial stress marker (indicated as dotted line). The formed ROS will not only induce the IKK complex phosphorylation and thereby the translocation of NFκB but will also lead to inhibition of the insulin receptor signaling pathway. Interestingly, interleukin-1 receptor-associated kinase-3 (IRAK3) and miR-146b-5p are located upstream of the transcription factor NFκB and negatively regulates TLR signaling. IRAK3 prevents the dissociation of IRAK1 and IRAK4 from MyD88 and formation of IRAK-TRAF6 complexes. miR-146b-5p, on the other hand, inhibits the translation of IRAK1 and TRAF6. Flow of the pathway at the protein interaction level is indicated by black arrows. Blunted arrows indicate inhibition. Phosphorylation is indicated by a circled P.
Paper: Decrease of miR-146b-5p in Monocytes during Obesity Is Associated with Loss of the Anti-Inflammatory but Not Insulin Signaling Action of Adiponectin. Maarten Hulsmans, et al. PLoS One. 2012;7(2):e32794. PMC3290617, F1
Pathway figure: Decrease of miR-146b-5p in Monocytes during Obesity Is Associated with Loss of the Anti-Inflammatory but Not Insulin Signaling Action of Adiponectin
